Text mining of the figure suggests these Homo sapiens genes: ALDOB, ALDOA, ALDOC, PRKG1, DERA, PHKA2, LDHB, LDHC, LDHA, ADH1A, ALDH1A1, ALDH2, ALDH1A3, ALDH9A1, ALDH5A1, ALDH3A1, ALDH3B1, ALDH3A2, ALDH7A1, ALDH1A2

Caption: Lysine-malonylated enzymes involved in central carbon metabolism (glycolysis, tricarboxylic acid cycle, pentose phosphate pathway) in Staphylococcus aureus strain DC.RB_015. Identified malonylated enzymes are shown in green
Paper: Malonyl-proteome profiles of Staphylococcus aureus reveal lysine malonylation modification in enzymes involved in energy metabolism. Yanan Shi, et al. Proteome Sci. 2021;19:1. PMC7802289, F4
Pathway figure: Lysine-malonylated enzymes involved in central carbon metabolism (glycolysis, tricarboxylic acid cycle, pentose phosphate pathway) in Staphylococcus aureus strain DC.RB_015
